hypothetical protein (PA0112)

Organism: Pseudomonas aeruginosa PAO1
Location: Cytoplasmic Membrane
General function: oxidation-reduction process, heme a biosynthetic process
Specific function: oxidoreductase activity, acting on the CH-CH group of donors

Gene Ontology
Component: integral component of membrane
Function: oxidoreductase activity, acting on the CH-CH group of donors
Process: oxidation-reduction process; heme a biosynthetic process